hsa-miR-33a-3p
Homo sapiens, DIANA-TarBase

Experimentally supported targets (188):
ELL2, SLC10A7, RWDD2B, UBR3, EIF4G3, ACLY, GOLGA8B, SLC30A1, RFX5, PPM1A, GPR84, NUDT21, ERMARD, FIGNL1, DGKH, KBTBD6, FANCB, PLA2G4C, RSPRY1, LMNB2, BRWD3, LBR, RAB8A, GPD2, ANKRD40,
SLC12A4, BMAL2, VEGFA, PRDX3, FAF2, CCDC59, KLF3, PPP2CB, POU2AF1, TTC3, HSDL1, WDR41, DCAF15, SOX9, TAOK3, ID4, REV3L, WASHC4, USP36, TRAM1, PHF19, TLR10, USP14, CRYZ, POLA1,
ACTR3, SLBP, PIP4K2B, SACM1L, TPR, NR3C1, TASOR2, FAM135B, P2RY10, CSNK1G1, GATM, RNF139, JMJD1C, PTGR3, RPS29, PARP15, NFE2L2, NPEPPS, SBNO1, TNFRSF10B, TET1, PICALM, IL4R, RPL22L1, SPRED2,
ZFYVE26, PAPOLA, TCF7L1, MINPP1, VEZT, GPCPD1, FOXO1, CAB39, CSNK1A1, CAMK2D, VHL, BIRC3, EDEM3, ZCCHC24, NPLOC4, EDRF1, EEA1, ABR, MBNL2, ELF2, LNPK, HNRNPLL, DDX21, GFM2, DLD,
PTAR1, GXYLT1, CFAP97, CDC42SE2, MPLKIP, CCND2, PRDM2, RGS16, NIPA1, GNAI3, SSX2IP, CBX5, SLC15A3, ITGA4, XPO6, NARS1, QTRT2, RSRP1, TNRC6A, PDE12, ZNF92, ASH1L, PKIB, EXOC5, FNDC3A,
AKAP17A, PSMD6, OSBPL8, MORF4L2, PANK3, NUFIP2, C1orf52, PGPEP1, NUSAP1, FAT1, SRC, MCCC2, ZNF146, PEAK1, ZNF365, ASCC3, LIMA1, MACC1, SLC30A8, ADGRG6, DNAJB14, CDC50A, LRRC58, CD48, PDE7A,
ZNF780A, PPP1R12A, KLHDC10, ATF7, MMD, OSBPL11, ATL1, HNRNPA2B1, TOP2B, GAB1, GNS, S1PR1, CBR4, CDK17, LNPEP, SAMD9L, SESN1, LLPH, SLC25A16, OTUD5, MRPL49, RAB30, ABCA12, DCTN5, HMGB1,
SLC7A1, ZC3H12C, OTULIN, GOLPH3, LNX2, UHMK1, METTL16, RNF217, TM2D2, RRAGA, CYBRD1, CAST, TP53INP1
